Reaction: Reduced ferredoxin + 6-Hydroxynicotinate <-> Oxidized ferredoxin + 1,4,5,6-Tetrahydro-6-oxonicotinate (SABIO-RK)